Binding of (ant)agonist to peroxisome proliferator–activated receptor alpha leads to Reduced number of oligodendrocytes
Key event relationship 3195, AOP-Wiki
Upstream event: Binding of (ant)agonist to peroxisome proliferator–activated receptor alpha
Downstream event: Reduced number of oligodendrocytes

Part of:
- Reduced oligodendrocyte differentiation during neurodevelopment leading to impaired learning and memory (AOP 525)